hydrogen-selenide:(acceptor) oxidoreductase
KEGG reaction R03597

Equation:
Hydrogen selenide + 3 Acceptor + 3 H2O <=> Selenite + 3 Reduced acceptor + 2 H+

Compounds:
  H2O (C00001, H2O)
  Acceptor (C00028)
  Reduced acceptor (C00030)
  H+ (C00080, H)
  Hydrogen selenide (C01528, H2Se)
  Selenite (C05684, SeO3)

Substrate-product pairs:
  Hydrogen selenide / Selenite (RC02873)

Enzymes:
  (EC 1.8.99.-)
